Organism: Homo sapiens
Source: CollecTRI2
Regulator class: candidate transcription cofactor
Content: signed links from curated resources and from text mining of abstracts (ExTRI2); counts in brackets are statements of an increase or a decrease

Activated targets (25):
- AKT1 (AKT serine/threonine kinase 1): ExTRI2; PMID 20350780
- APAF1 (apoptotic peptidase activating factor 1): ExTRI2 (2 up, 0 down); PMID 16166294, 24687854
- BMP7 (bone morphogenetic protein 7): ExTRI2; PMID 36163055
- BTG2 (BTG anti-proliferation factor 2): ExTRI2; PMID 17234770
- CASP9 (caspase 9): ExTRI2; PMID 16166294
- COL9A1 (collagen type IX alpha 1 chain): ExTRI2; PMID 28643469
- CRABP1 (cellular retinoic acid binding protein 1): ExTRI2; PMID 33832420
- CRYAB (crystallin alpha B): ExTRI2; PMID 26893190
- CYP4A11 (cytochrome P450 family 4 subfamily A member 11): ExTRI2; PMID 35578123
- ELAVL1 (ELAV like RNA binding protein 1): ExTRI2 (2 up, 0 down); PMID 30696915, 38001389
- ELAVL2 (ELAV like RNA binding protein 2): ExTRI2; PMID 16912187
- ELN (elastin): ExTRI2 (3 up, 0 down); PMID 18621984
- EZH2 (enhancer of zeste 2 polycomb repressive complex 2 subunit): ExTRI2 (4 up, 0 down); PMID 35442568
- GFAP (glial fibrillary acidic protein): ExTRI2; PMID 26893190
- HIF1A (hypoxia inducible factor 1 subunit alpha): ExTRI2; PMID 38195606
- MMP14 (matrix metallopeptidase 14): ExTRI2 (2 up, 0 down); PMID 28881741
- MYCN (MYCN proto-oncogene, bHLH transcription factor): ExTRI2 (2 up, 0 down); PMID 16912187
- PPARD (peroxisome proliferator activated receptor delta): ExTRI2; PMID 18274629
- RARA (retinoic acid receptor alpha): ExTRI2, TRRUST (5 up, 1 down); PMID 16166294, 21998312, 11909957, 26893190
- RARB (retinoic acid receptor beta): ExTRI2; PMID 18621984
- SNAI1 (snail family transcriptional repressor 1): ExTRI2; PMID 35442568
- SREBF1 (sterol regulatory element binding transcription factor 1): ExTRI2; PMID 35260193
- STRA6 (signaling receptor and transporter of retinol STRA6): ExTRI2; PMID 23337719
- SYP (synaptophysin): ExTRI2; PMID 22153617
- VIM (vimentin): ExTRI2; PMID 35442568

Repressed targets (4):
- CDH1 (cadherin 1): ExTRI2; PMID 35442568
- CXCL8 (C-X-C motif chemokine ligand 8): ExTRI2 (3 up, 1 down); PMID 28881741
- MMP2 (matrix metallopeptidase 2): ExTRI2 (1 up, 1 down); PMID 28881741
- TRIM16 (tripartite motif containing 16): ExTRI2; PMID 35442568

Targets with no sign in the literature, given a positive sign by the database's default rules (3):
- LATS1 (large tumor suppressor kinase 1): ExTRI2; PMID 31419991
- CYP26A1 (cytochrome P450 family 26 subfamily A member 1): ExTRI2; PMID 35565751
- RUNX3 (RUNX family transcription factor 3): ExTRI2; PMID 28067449

Regulator: CRABP2 (cellular retinoic acid binding protein 2)
